ANAPC16 (anaphase promoting complex subunit 16)
Signalling relations curated in SPIKE. Organism: Homo sapiens.

- Member of: APC/C (complex)